eticlopride
Mus musculus, Comparative Toxicogenomics Database, MeSH C045989

Eticlopride results in increased phosphorylation of protein:
- Creb1, Elk1, Mapk1, Mapk3, Ppp1r1b (PMID 12871586)

Effects on cell and tissue processes:
- eticlopride inhibits the reaction [decamethrin results in increased locomotory behavior] (PMID 25630971)
- eticlopride results in decreased locomotory behavior (PMID 25630971)
